ZNF644
Organism: Homo sapiens
Identifier: Q9H582
Protein name: Zinc finger protein 644

Regulation collected from pathway and interaction resources:
1. AR (Androgen receptor) regulates transcription of ZNF644 [HTRIdb; PMID 20610535]
2. FOXP3 (Forkhead box protein P3) regulates transcription of ZNF644 [HTRIdb; PMID 20554955]

Intercellular roles and location: intracellular